Curated chemical-gene interactions, Comparative Toxicogenomics Database
Organism: Homo sapiens

The compound binds to protein:
- PARP1 (PMID 24876881)

Interactions in context:
- the compound binds to and affects the activity of IDE protein (PMID 23146021)
- the compound inhibits the reaction [[Tetradecanoylphorbol Acetate co-treated with Calcimycin] results in increased expression of IL6 mRNA] (PMID 30496664)
- the compound binds to and affects the activity of SRC protein (PMID 22470466)
- the compound inhibits the reaction [[Tetradecanoylphorbol Acetate co-treated with Calcimycin] results in increased expression of TNF mRNA] (PMID 30496664)
- the compound binds to and affects the activity of UROD protein (PMID 23209648)

Effects on cell and tissue processes:
- the compound inhibits the reaction [[Tetradecanoylphorbol Acetate co-treated with Calcimycin] results in increased histamine secretion by mast cell], in Mast Cells, Cell Line (PMID 30496664)

Compound: isopraeroside IV (MeSH C574016)
